SWE1 (SGD:S000003723)
Organism: Saccharomyces cerevisiae S288C
Type: Gene Ontology causal activity model

Annotated activities:
- SWE1 acts in positive regulation of sphingolipid biosynthetic process [genetic interaction, mutant phenotype: PMID 26634277]
- SWE1 acts in negative regulation of mitotic spindle pole body separation [genetic interaction, mutant phenotype: PMID 8887667]
- SWE1 acts in regulation of cell size [high throughput mutant phenotypic: PMID 12089449]
- SWE1 acts in meiotic recombination checkpoint signaling [genetic interaction: PMID 41927924]
- SWE1 acts in regulation of meiotic nuclear division [mutant phenotype: PMID 10619027]
- SWE1 acts in re-entry into mitotic cell cycle [genetic interaction: PMID 15107621]
- SWE1 acts in mitotic morphogenesis checkpoint signaling [direct assay, mutant phenotype: PMID 8930890, PMID 9744879]
- SWE1 acts in G2/M transition of mitotic cell cycle [direct assay, mutant phenotype: PMID 8253069]
- SWE1 has protein kinase activity [high throughput direct assay: PMID 16319894]
- SWE1 has protein tyrosine kinase activity [direct assay: PMID 8253069]
Other statements:
- SWE1 (located in cellular bud neck) [direct assay: PMID 10805747]
- SWE1 (located in cellular bud neck) [direct assay: PMID 15282802]
- SWE1 (located in nucleus) [direct assay: PMID 10805747]
- SWE1 (located in nucleus) [direct assay: PMID 15282802]